Trans-sulfuration pathway
Organism: Bos taurus. WikiPathways WP3145.
This pathway was inferred from Homo sapiens pathway WP2333 with a 100.0% conversion rate.
Classified as: glutathione metabolic pathway

Trans-sulfuration pathway, the pathway of production of GSH from S-adenosylmethionine (SAMe). Evidences have been showed that this pathway was perturbed in liver toxicity studies.

Interactions:
- Pyruvate leads to L-Cysteine (catalysed by (CTH, GOT1, MPST))
- L-Cysteine leads to Taurine (catalysed by CSAD)
- L-Cysteine leads to Glutathione (catalysed by GCLM)
- L-Glutamate leads to Glutathione (catalysed by GCLM)
- S-Adenosylmethionine (SAMe) leads to S-Adenosylhomocysteine (SAH) + Methylated products (catalysed by DNMT1; with DNA, proteins, metabolites)
- S-Adenosylhomocysteine (SAH) leads to L-Homocysteine (catalysed by AHCY)
- L-Homocysteine + 5-Methyl-THF leads to L-Methionine + Tetrahydrofolate (THF) (catalysed by MTR)
- L-Homocysteine leads to L-Cysteine (catalysed by (CBS, CTH))
- L-Methionine + ATP leads to S-Adenosylmethionine (SAMe) + ADP + Phosphate (catalysed by MAT2B)

Genes and proteins (10): MTR, MAT2B, DNMT1, AHCY, CBS, CTH, GOT1, MPST, GCLM, CSAD

Metabolites: Tetrahydrofolate (THF) (KEGG Compound C00101), L-Methionine (KEGG Compound C00073), 5-Methyl-THF (KEGG Compound C00440), L-Homocysteine (KEGG Compound C00155), S-Adenosylmethionine (SAMe) (KEGG Compound C00019), S-Adenosylhomocysteine (SAH) (KEGG Compound C00021), L-Cysteine (KEGG Compound C00097), Glutathione (KEGG Compound C00051), Taurine (KEGG Compound C00245), L-Glutamate (KEGG Compound C00025), Pyruvate (KEGG Compound C00022), ATP (KEGG Compound C00002), ADP (KEGG Compound C00008), Phosphate (KEGG Compound C00009)

References:
- Beger RD et al. (2010) Metabolomics approaches for discovering biomarkers of drug-induced hepatotoxicity and nephrotoxicity doi: 10.1016/j.taap.2009.11.019. PMID 19932708